A drug

Properties:
  Formula: C23H22FN3O3. 2HCl
  Exact mass: 479.1179
  Mol weight: 480.36

Efficacy:
  Antineoplastic, Tyrosine kinase inhibitor

Targets:
  VEGFR1 (FLT1)
  VEGFR2 (KDR)
  VEGFR3 (FLT4)
  FGFR
  PDGFR
  KIT (CD117)

Pathways of the targets:
  MAPK signaling pathway (hsa04010)
  PI3K-Akt signaling pathway (hsa04151)
  Pathways in cancer (hsa05200)

Class:
  Antineoplastic
  DG01918  Tyrosine kinase inhibitor

The drug described above: Catequentinib hydrochloride (USAN)
KEGG drug D12537
Also called: Catequentinib dihydrochloride; Qezzaqar (TN)

Classification:
  Drug groups > Antineoplastic > DG01918  Tyrosine kinase inhibitor > DG03258  Catequentinib
  Target-based classification of drugs > Protein kinases > Receptor tyrosine kinases (RTK) > PDGFR family > PDGFR
  Target-based classification of drugs > Protein kinases > Receptor tyrosine kinases (RTK) > PDGFR family > KIT (CD117)
  Target-based classification of drugs > Protein kinases > Receptor tyrosine kinases (RTK) > FGFR family > FGFR
  Target-based classification of drugs > Protein kinases > Receptor tyrosine kinases (RTK) > VEGFR family > VEGFR1 (FLT1)
  Target-based classification of drugs > Protein kinases > Receptor tyrosine kinases (RTK) > VEGFR family > VEGFR2 (KDR)
  Target-based classification of drugs > Protein kinases > Receptor tyrosine kinases (RTK) > VEGFR family > VEGFR3 (FLT4)
  New drug approvals in Europe [br08329.html] > European public assessment reports (EPAR) authorised medicine
  New drug approvals in the USA, Europe and Japan [br08328.html] > Approval dates by FDA, EMA and PMDA

Comment:
  Chemical structure group: DG03258

Cross-references:
  PubChem: 497620950
